Stxbp3b: innate immunity interactions
Curated in InnateDB. Organism: Mus musculus.

PRKCZ interacts with Stxbp3b (physical association). pull down, PMID 15986239
Stxbp3b interacts with Prkcz (physical association). anti bait coimmunoprecipitation, adipocyte, PMID 15986239